Candidate Homo sapiens genes, from OCR of the figure and alias matching: LYST, GPT2, ACY1

Caption: (A) Yeast interactome graph showing high-throughput physical interactions (pink links), medium throughput TAP-tag physical interaction data for diverse chaperones (gray links), and genetic interactions (green links) amongst the yeast counterparts to the twenty-four lost genetic functions. Genetic interactions are based on 108 separate data sets, while physical interactions, not including the separate TAP-tag data set, are based on 103 data sets. The gene nodes are also colored by functional category. The largest statistically significant category of enrichment is for “biosynthetic process” with an expect value in random sampling of 2.3E-24 (17/27 lost genes). The two lost eukaryotic ClpB chaperones encoded by HSP104 and HSP78 interact physically with only two of the lost genes, LYS4 and LYS20, which are mitochondrial components of the lysine biosynthesis pathway. (B) Gene association analysis shows that Lys4 and Lys20 make contact with ribosome-associated chaperones (RAC) but no other Hsp70 and J-domain co-chaperones. Proteins localized to the mitochondria are indicated with purple labels. Genes with known roles in protein targeting and import to the mitochondria or refolding after import are indicated by asterisks (see key). Genes with HSE4 elements in their promoters () are indicated by yellow halos. The edge and node color combination is as in (A).
Paper: Metabolic and Chaperone Gene Loss Marks the Origin of Animals: Evidence for Hsp104 and Hsp78 Chaperones Sharing Mitochondrial Enzymes as Clients. Albert J. Erives, et al. PLoS One. 2015;10(2):e0117192. PMC4339202, F6
Pathway figure: Metabolic and Chaperone Gene Loss Marks the Origin of Animals: Evidence for Hsp104 and Hsp78 Chaperones Sharing Mitochondrial Enzymes as Clients
